Type: complex
Organism: Homo sapiens

Curated causal relations that act on it:
1. ZFP36 (mRNA decay activator protein ZFP36) up-regulates the activity of [this complex] by relocalization.
  Evidence (PMID 30917308; Homo sapiens): A key factor in this regulation is tristetraprolin (TTP), an RNA-binding protein (RBP) that recruits RNA-destabilizing factors and the translation inhibitory complex 4EHP-GIGYF1/2 to AU-rich element (ARE)-containing mRNAs
2. EIF4E2 (Eukaryotic translation initiation factor 4E type 2) is a component of [this complex].
  Evidence (PMID 22751931; Homo sapiens, HeLa-S3 cell): A Novel 4EHP-GIGYF2 Translational Repressor Complex Is Essential for Mammalian Development GIGYF2 interacts specifically with m4EHP. The stabilities of m4EHP and GIGYF2 proteins are coregulated.
3. GIGYF2 (GRB10-interacting GYF protein 2) is a component of [this complex].
  Evidence (PMID 22751931; Homo sapiens, HeLa-S3 cell): A Novel 4EHP-GIGYF2 Translational Repressor Complex Is Essential for Mammalian Development GIGYF2 interacts specifically with m4EHP. The stabilities of m4EHP and GIGYF2 proteins are coregulated.

Regulated entity: EIF4E2/GIGYF2 complex
Identifier: SIGNOR-C257
Members: EIF4E2, GIGYF2